Spatholobus suberectus inhibits lipogenesis and tumorigenesis in triple-negative breast cancer via activation of AMPK-ACC and K-Ras-ERK signaling pathway
Spatholobus suberectus inhibits lipogenesis and tumorigenesis in triple-negative breast cancer via activation of AMPK-ACC and K-Ras-ERK signaling pathway. Xiaohui Zeng, et al. J Tradit Complement Med. 2023 Nov;13(6):NA. PMC10658394, F0

Text mining of the figure suggests these Homo sapiens genes: KRAS, ZHX2, ARAF, BRAF, RAF1, MAP2K7, MAP2K1, MAP2K2, EPHB2, MAPK1, MAPK3, PRKAA1, PRKAA2, PRKAB1, PRKAB2, PRKAG1, PRKAG2, PRKAG3, ACACA, BMS1, ACACB
